# potassium voltage-gated channel Shaker-related subfamily A member 2
KEGG ortholog K04875
Symbol: KCNA2, KV1.2

## Pathways
IgSF CAM signaling (map04517)

## Diseases
Early infantile epileptic encephalopathy (H00606)

## Functional classification
KEGG Orthology (KO) > Brite Hierarchies > Protein families: signaling and cellular processes > Ion channels
Ion channels > Voltage-gated cation channels > Potassium channel, voltage-gated (Kv)

## Genes in model organisms
Homo sapiens (human): KCNA2
Mus musculus (house mouse): Kcna2
Rattus norvegicus (rat): Kcna2
Danio rerio (zebrafish): 100537815, kcna2b

## Cross-references
GO: 0005249
TC: 1.A.1.2.10

## References
Lee JH et al. Activation of lysophosphatidic acid receptor by gintonin inhibits Kv1.2 channel activity: involvement of tyrosine kinase and receptor protein tyrosine phosphatase alpha. Neurosci Lett 548:143-8 (2013) doi:10.1016/j.neulet.2013.05.048
Ramaswami M et al. Human potassium channel genes: Molecular cloning and functional expression. Mol Cell Neurosci 1:214-23 (1990) doi:10.1016/1044-7431(90)90004-N
